curated_marker
Organism: Homo sapiens
Source: CellTypist, marker type

Members (194):
ACY3, AICDA, APOC1, AQP3, AREG, AXL, BATF3, BHLHE41, BIRC3, C1QA, C1QC, CADM1, CAVIN1, CCDC50, CCL19, CCL2, CCL5, CCR6, CCR7, CCR9, CD14, CD160, CD19, CD1A, CD1C, CD209, CD22, CD24, CD27, CD34, CD3D, CD4, CD40, CD5L, CD68, CD74, CD79A, CD8A, CD99, CETP, CLDN5, CLEC10A, CLEC9A, CMTM5, COL1A1, COL1A2, CPA3, CR2, CRHBP, CSF2RA
CSTA, CTLA4, CTSG, CX3CR1, CXCR3, CXCR5, CXCR6, DCN, DNTT, EBI3, ELANE, ETS1, F13A1, FCER1A, FCGR3A, FCN1, FCRL2, FGL2, FLT3, FOXP3, FTL, FXYD2, GATA1, GATA2, GATA3, GNG4, GNLY, GPNMB, GYPA, GYPB, GZMB, GZMK, HBA2, HBM, HBQ1, HES1, HLA-DPA1, HLA-DQA1, HMOX1, HPGDS, HPN, ICOS, IGF1, IGHD, IGHM, IGLL1, IGLL5, IKZF2, IKZF3, IKZF4
IL10, IL2RA, IL32, IL3RA, IL4I1, IL7R, IRF7, IRF8, ITGA1, ITGA2B, ITGAD, ITGAE, ITGAX, ITGB1, JCHAIN, KCNH2, KIT, KLF4, KLRB1, KLRG1, KRT15, KRT17, LCN2, LILRA4, LST1, LTB, LYVE1, LYZ, MIR155HG, MKI67, MME, MMP8, MPO, MS4A1, MYO1C, MZB1, NKG7, ORM1, PCLAF, PDCD1, PF4, PLD4, PLVAP, POU2AF1, PRDX2, PRSS57, PRTN3, RAG1, RORC, RUNX2
S100A12, S100A13, S100A8, S100A9, SATB1, SCIN, SCN1B, SDC1, SDS, SELENOP, SELL, SELP, SERPINB1, SLC45A3, SLC4A10, SMPD3, SMS, SPARCL1, SPIC, SPINK2, SPP1, SUGCT, TBX21, TCL1A, TESPA1, TLE1, TNFRSF13B, TNIP3, TOP2A, TOX2, TPSAB1, TPSB2, TRAV1-2, TRDC, TREM2, TRGC1, TYROBP, VCAM1, VCAN, XBP1, XCL2, ZBTB16, ZCCHC7, ZNF683